Tripeptidyl-peptidase 1 (gene TPP1, UniProt F8W2M8, HMDBP14589); also called TPP-1, Tripeptidyl aminopeptidase, Tripeptidyl-peptidase I, TPP-I

Organism: Danio rerio
EC: 3.4.14.9
Specific function: Lysosomal serine protease with tripeptidyl-peptidase I activity (PubMed:23587805). May act as a non-specific lysosomal peptidase which generates tripeptides from the breakdown products produced by lysosomal proteinases (By similarity). Requires substrates with an unsubstituted N-terminus (By similarity).
Domains: Peptidase_S8 (PF00082), Pro-kuma_activ (PF09286)

Pathways
Lysosome (map04142)

Associated metabolites
Tripeptide

Gene Ontology
Biological process: neurogenesis; central nervous system development; locomotory behavior; proteolysis
Cellular component: lysosome
Molecular function: tripeptidyl-peptidase activity; metal ion binding; serine-type endopeptidase activity; endopeptidase activity

References
PMID 23594743, PMID 23587805